Reaction: a glycerolipid + (9Z,12Z)-octadecadienoyl-CoA = CoA + Linoleoyl-[glycerolipid]
Not balanced or not checked.
Compounds:
- a glycerolipid (MNXM55310; metacycM:Glycerolipids), H4*, charge 0, SMILES [H][*]([H])([H])[H]
- (9Z,12Z)-octadecadienoyl-CoA (MNXM735506; chebi:57383), C39H62N7O17P3S, charge -4, SMILES CCCCC/C=C\C/C=C\CCCCCCCC(=O)SCCNC(=O)CCNC(=O)[C@H](O)C(C)(C)COP(=O)([O-])OP(=O)([O-])OC[C@H]1O[C@@H](N2C=NC3=C2N=CN=C3N)[C@H](O)[C@@H]1OP(=O)([O-])[O-]
- CoA (MNXM727276; chebi:57287), C21H32N7O16P3S, charge -4, SMILES CC(C)(COP(=O)([O-])OP(=O)([O-])OC[C@H]1O[C@@H](N2C=NC3=C2N=CN=C3N)[C@H](O)[C@@H]1OP(=O)([O-])[O-])[C@@H](O)C(=O)NCCC(=O)NCCS
- Linoleoyl-[glycerolipid] (MNXM8846; keggC:C21529), C18H31O*, charge 0, SMILES [*]C(=O)CCCCCCC/C=C\C/C=C\CCCCC

The same reaction in each source database:
- MetaCyc: linoleoyl-CoA + a glycerolipid <= a [glycerolipid]-linoleate + coenzyme A

Names: 1-acylglycerophosphocholine O-acyltransferase
EC numbers: 2.3.1.23 (1-acylglycerophosphocholine O-acyltransferase)
Source identifiers: MetaCyc RXN-16045
MetaNetX MNXR119799
